granuloma formation enabled by stat6 (D. rerio)
Organism: Danio rerio
Type: Gene Ontology causal activity model
Gene products: stat6

Activities:
1. activity of stat6 [mutant phenotype: PMID 33761328]
   is causally upstream of or within granuloma formation [mutant phenotype: PMID 33761328]